MNXR129348: unspecific monooxygenase

Reaction: compound 0044599 + propan-2-ol + Oxidized flavoprotein + H2O = 5-methoxy-N,N-diisopropyltryptamine + Reduced flavoprotein + O2
Not balanced or not checked.
Compounds:
- compound 0044599 (MNXM166563; envipathM:650babc9-9d68-4b73-9332-11972ca26f7b/compound/784f8847-0741-4b15-872d-4b45dbc526a1), C14H20N2O, charge 0, SMILES COC1=CC2=C(C=C1)NC=C2CCNC(C)C
- propan-2-ol (MNXM3085; chebi:17824), C3H8O, charge 0, SMILES CC(C)O
- Oxidized flavoprotein (MNXM729104; sabiorkM:2683)
- H2O (WATER; mnx:WATER), H2O, charge 0, SMILES [H]O[H]
- 5-methoxy-N,N-diisopropyltryptamine (MNXM38185; chebi:48282), C17H26N2O, charge 0, SMILES COC1=CC2=C(C=C1)NC=C2CCN(C(C)C)C(C)C
- Reduced flavoprotein (MNXM728240; sabiorkM:2627)
- O2 (MNXM735438; chebi:15379), O2, charge 0, SMILES O=O
EC numbers: 1.14.14.1 (unspecific monooxygenase)

The same reaction in each source database:
- SABIO-RK 10002: O2 + Reduced flavoprotein + 5-Methoxy-N,N-diisopropyltryptamine = H2O + 2-Propanol + Oxidized flavoprotein + 5-Methoxy-N-isopropyltryptamine
